Nilotinib hydrochloride hydrate (JAN)
KEGG drug D06413
Also called: Nilotinib monohydrochloride monohydrate; Tasigna (TN)

[Properties]
* Formula: C28H22F3N7O. HCl. H2O
* Exact mass: 583.1710
* Mol weight: 583.99

[Efficacy]
* Antineoplastic, Tyrosine kinase inhibitor

[Diseases]
* Chronic myeloid leukemia (Philadelphia chromosome positive)
* Chronic myelogenous leukemia (Philadelphia chromosome positive)

[Targets]
* BCR-ABL [HSA_VAR:25v1]
* PDGFR
* KIT (CD117)

[Pathways of the targets]
* MAPK signaling pathway (hsa04010)
* ErbB signaling pathway (hsa04012)
* Pathways in cancer (hsa05200)
* Chronic myeloid leukemia (hsa05220)

[Networks]
* Chronic myeloid leukemia (nt06276)

[Metabolism]
* Enzyme: CYP3A4; CYP2C8
* Transporter: ABCB1

[Class]
* Antineoplastic
* DG01918  Tyrosine kinase inhibitor
* DG03161  BCR-ABL inhibitor
* Metabolizing enzyme substrate
* DG02918  CYP2C8 substrate
* DG01633  CYP3A/CYP3A4 substrate
* DG02913  CYP3A4 substrate
* Transporter substrate
* DG01665  ABCB1 substrate

[Classification]
* Anatomical Therapeutic Chemical (ATC) classification > L ANTINEOPLASTIC AND IMMUNOMODULATING AGENTS > L01 ANTINEOPLASTIC AGENTS > L01E PROTEIN KINASE INHIBITORS > L01EA BCR-ABL tyrosine kinase inhibitors > L01EA03 Nilotinib
* USP drug classification > Antineoplastics > Molecular Target Inhibitors > Nilotinib
* Therapeutic category of drugs in Japan > 4  Agents affecting cellular function > 42  Antineoplastics > 429  Miscellaneous > 4291  Other Antitumors
* Drug groups > Antineoplastic > DG01918  Tyrosine kinase inhibitor > DG03161  BCR-ABL inhibitor > DG00716  Nilotinib
* Drug groups > Metabolizing enzyme substrate > DG02918  CYP2C8 substrate > DG00716  Nilotinib
* Drug groups > Metabolizing enzyme substrate > DG01633  CYP3A/CYP3A4 substrate > DG02913  CYP3A4 substrate > DG00716  Nilotinib
* Drug groups > Transporter substrate > DG01665  ABCB1 substrate > DG00716  Nilotinib
* Drug classes > Antineoplastic > DG03161  BCR-ABL inhibitor
* Target-based classification of drugs > Protein kinases > Receptor tyrosine kinases (RTK) > PDGFR family > PDGFR
* Target-based classification of drugs > Protein kinases > Receptor tyrosine kinases (RTK) > PDGFR family > KIT (CD117)
* Target-based classification of drugs > Protein kinases > Non-receptor tyrosine kinases > ABL family > BCR-ABL [HSA_VAR:25v1]
* New drug approvals in the USA [br08319.html] > New molecular entities and new therapeutic biological products
* New drug approvals in Europe [br08329.html] > European public assessment reports (EPAR) authorised medicine
* New drug approvals in Japan [br08318.html] > Drugs with new active ingredients
* New drug approvals in the USA, Europe and Japan [br08328.html] > Approval dates by FDA, EMA and PMDA
* Drug metabolizing enzymes and transporters [br08309.html] > Drug metabolizing enzymes
* Drug metabolizing enzymes and transporters [br08309.html] > Drug transporters
* Pharmacogenomic biomarkers [br08341.html] > Somatic variations in targeted cancer therapies
* Pharmacogenomic biomarkers [br08341.html] > Polymorphisms and mutations affecting drug response

[Comment]
* Therapeutic category: 4291
* ATC code: L01EA03
* Chemical structure group: DG00716
* Product (DG00716): D06413<JP/US>

[Cross-references]
* PubChem: 47208069
* LigandBox: D06413
